Equation: ADP-alpha-D-glucose + (R)-glycerate = (2R)-2-O-(alpha-D-glucopyranosyl)-glycerate + ADP + H(+)
Participants:
- ADP-alpha-D-glucose [ADP α-D-glucoside(2−)]: CHEBI:57498; formula C16H23N5O15P2, charge -2; SMILES Nc1ncnc2c1ncn2[C@@H]1O[C@H](COP(=O)([O-])OP(=O)([O-])O[C@H]2O[C@H](CO)[C@@H](O)[C@H](O)[C@H]2O)[C@@H](O)[C@H]1O
- (R)-glycerate [D-glycerate]: CHEBI:16659; formula C3H5O4, charge -1; SMILES O=C([O-])[C@H](O)CO
- (2R)-2-O-(alpha-D-glucopyranosyl)-glycerate [2-O-(α-D-glucopyranosyl)-D-glycerate]: CHEBI:62510; formula C9H15O9, charge -1; SMILES O=C([O-])[C@@H](CO)O[C@H]1O[C@H](CO)[C@@H](O)[C@H](O)[C@H]1O
- ADP [ADP(3−)]: CHEBI:456216; formula C10H12N5O10P2, charge -3; SMILES Nc1ncnc2c1ncn2[C@@H]1O[C@H](COP(=O)([O-])OP(=O)([O-])[O-])[C@@H](O)[C@H]1O
- H(+) [hydron]: CHEBI:15378; formula H, charge 1; SMILES [H+]
Reaction SMILES (left to right): NC1=NC=NC2=C1N=CN2[C@@H]1O[C@H](COP(=O)([O-])OP(=O)([O-])O[C@H]2O[C@H](CO)[C@@H](O)[C@H](O)[C@H]2O)[C@@H](O)[C@H]1O.O=C([O-])[C@H](O)CO>>O=C([O-])[C@@H](CO)O[C@H]1O[C@H](CO)[C@@H](O)[C@H](O)[C@H]1O.NC1=NC=NC2=C1N=CN2[C@@H]1O[C@H](COP(=O)([O-])OP(=O)([O-])[O-])[C@@H](O)[C@H]1O.[H+]
Status: approved, chemically balanced.

Enzymes curated in Swiss-Prot (1 proteins, 1 organisms):
- Petrotoga mobilis (strain DSM 10674 / SJ95): ggs (A9BEU2; experimental; PMID:20061481)

Literature: PMID:17369297, PMID:20061481

Enzyme classification: EC 2.4.1.268, glucosylglycerate synthase
Cross-references: MetaCyc RXN-12028; KEGG R09665
Rhea entry RHEA:30923.
